A KEGG ortholog group

Reactions catalysed
(S)-Ureidoglycolate + NAD+ <=> Oxalureate + NADH + H+ (R02935)
(S)-Ureidoglycolate + NADP+ <=> Oxalureate + NADPH + H+ (R02936)

Pathways
Purine metabolism (map00230)
Metabolic pathways (map01100)
Microbial metabolism in diverse environments (map01120)

Functional classification
Enzymes > 1. Oxidoreductases > 1.1  Acting on the CH-OH group of donors > 1.1.1  With NAD+ or NADP+ as acceptor > 1.1.1.350  this ortholog

This ortholog is ureidoglycolate dehydrogenase (NAD+).
KEGG ortholog K00073
Symbol: allD
EC: 1.1.1.350

Genes in model organisms
Escherichia coli K-12 MG1655: allD

Cross-references
COG: COG2055

References
Cusa E et al. Genetic analysis of a chromosomal region containing genes required for assimilation of allantoin nitrogen and linked glyoxylate metabolism in Escherichia coli. J Bacteriol 181:7479-84 (1999) doi:10.1128/JB.181.24.7479-7484.1999
